MNXR167694: reaction in the MetaNetX namespace

Reaction: reduced [NADPH--hemoprotein reductase] (MNXM1090405) + 3-hydroxyhexadecanoate (MNXM1369067) + O2 (MNXM735438) = oxidized [NADPH--hemoprotein reductase] (MNXM1090406) + 3,16-dihydroxyhexadecanoate (MNXM35974) + H2O (WATER)
Not balanced or not checked.
Compounds:
- reduced [NADPH--hemoprotein reductase] (MNXM1090405; rheaG:11964)
- 3-hydroxyhexadecanoate (MNXM1369067; chebi:76613), C16H31O3, charge -1, SMILES CCCCCCCCCCCCCC(O)CC(=O)[O-]
- O2 (MNXM735438; chebi:15379), O2, charge 0, SMILES O=O
- oxidized [NADPH--hemoprotein reductase] (MNXM1090406; rheaG:11965)
- 3,16-dihydroxyhexadecanoate (MNXM35974; chebi:63904), C16H31O4, charge -1, SMILES O=C([O-])CC(O)CCCCCCCCCCCCCO
- H2O (WATER; mnx:WATER), H2O, charge 0, SMILES [H]O[H]

The same reaction in each source database:
- Rhea 39731: 3-hydroxyhexadecanoate + reduced [NADPH--hemoprotein reductase] + O2 = 3,16-dihydroxyhexadecanoate + oxidized [NADPH--hemoprotein reductase] + H2O + H(+)
